SYDE2: pathway-derived functional interactions
Reactome functional interaction network. Organism: Homo sapiens.

SYDE2 acts on [catalysis] RAC1.